Curated chemical-gene interactions, Comparative Toxicogenomics Database
Organism: Rattus norvegicus

Interactions in context:
- the compound affects the reaction [[GOPC protein affects the susceptibility to Oxidopamine] which affects the expression of TH protein] (PMID 33571554)
- the compound binds to and results in increased activity of GRM5 protein (PMID 14556238)
- [the compound binds to and results in increased activity of GRM5 protein] which results in increased hydrolysis of Phosphatidylinositols (PMID 14556238)
- Amphetamine promotes the reaction [[the compound binds to and results in increased activity of GRM5 protein] which results in increased hydrolysis of Phosphatidylinositols] (PMID 14556238)

Effects on cell and tissue processes:
- the compound results in increased evoked excitatory postsynaptic potential, in CA1 Region, Hippocampal, Pyramidal Cells (PMID 34536444)
- the compound affects the reaction [[GOPC protein affects the susceptibility to Oxidopamine] which affects exploration behavior] (PMID 33571554)
- 2-(4-(2-carboxyethyl)phenethylamino)-5'-N-ethylcarboxamidoadenosine promotes the reaction [the compound inhibits the reaction [Quinpirole results in decreased gamma-aminobutyric acid biosynthetic process]], in Basal Ganglia (PMID 27127992)
- the compound inhibits the reaction [Quinpirole results in decreased gamma-aminobutyric acid biosynthetic process], in Basal Ganglia (PMID 27127992)
- 6-methyl-2-(phenylethynyl)pyridine inhibits the reaction [2-(4-(2-carboxyethyl)phenethylamino)-5'-N-ethylcarboxamidoadenosine promotes the reaction [the compound inhibits the reaction [Quinpirole results in decreased gamma-aminobutyric acid biosynthetic process]]], in Basal Ganglia (PMID 27127992)
- ZM 241385 inhibits the reaction [2-(4-(2-carboxyethyl)phenethylamino)-5'-N-ethylcarboxamidoadenosine promotes the reaction [the compound inhibits the reaction [Quinpirole results in decreased gamma-aminobutyric acid biosynthetic process]]], in Basal Ganglia (PMID 27127992)
- 2-(4-(2-carboxyethyl)phenethylamino)-5'-N-ethylcarboxamidoadenosine promotes the reaction [the compound inhibits the reaction [Quinpirole results in decreased glutamate biosynthetic process]], in Basal Ganglia (PMID 27127992)
- the compound inhibits the reaction [Quinpirole results in decreased glutamate biosynthetic process], in Basal Ganglia (PMID 27127992)
- 6-methyl-2-(phenylethynyl)pyridine inhibits the reaction [2-(4-(2-carboxyethyl)phenethylamino)-5'-N-ethylcarboxamidoadenosine promotes the reaction [the compound inhibits the reaction [Quinpirole results in decreased glutamate biosynthetic process]]], in Basal Ganglia (PMID 27127992)
- ZM 241385 inhibits the reaction [2-(4-(2-carboxyethyl)phenethylamino)-5'-N-ethylcarboxamidoadenosine promotes the reaction [the compound inhibits the reaction [Quinpirole results in decreased glutamate biosynthetic process]]], in Basal Ganglia (PMID 27127992)
- the compound affects the reaction [[GOPC protein affects the susceptibility to Oxidopamine] which affects locomotion] (PMID 33571554)

Compound: 2-chloro-5-hydroxyphenylglycine (MeSH C107349)
